Selective populations of hippocampal interneurons express ErbB4 and their number and distribution is altered in ErbB4 knockout mice
Selective populations of hippocampal interneurons express ErbB4 and their number and distribution is altered in ErbB4 knockout mice. Jörg Neddens, et al. Hippocampus. ;20(6):724-744. PMC2958210, F12

(A) Simplified diagram of afferent/efferent connections of, and internal microcircuits within, area CA1. Only the most frequent cell types are shown for clarity. The perisomatic region of pyramidal cells (PCs; black and grey) is innervated by basket terminals from PV (red) and CCK (orange) cells. Both PV and CCK cells receive excitatory feedforward input from CA3 PCs via Schaffer collaterals (sc; light blue), and feedback input from CA1 PCs (black lines). CCK cells are also targeted by cholinergic axons from the medial septum (ACh; light green), and CCK is expressed also in sc-associated interneurons that innervate apical dendrites of PCs. PV cells are strongly interconnected and additionally electrically coupled via dendritic gap junctions, and they innervate most PCs within their vicinity; this arrangement synchronizes the entire network during fast oscillations. CCK cells, in contrast, innervate fewer PC targets and thus coordinate activity within smaller neuronal ensembles during theta band activity. Reciprocal connections between PV and CCK cells can shift the activity between these two complementary pathways. Either basket cell type shows somatodendritic expression of ErbB4 (green dots), which can presumably be activated by NRG from all three afferent fiber systems (sc, ACh, PC recurrents; dashed axons). The left side shows SOM-positive/ErbB4-negative O-LM cells (brown) that provide feedback inhibition to apical dendrites of CA1 PCs. O-LM cells also target nNOS/ErbB4-coexpressing cells (pink) in slm. Both nNOS cells and dendrites of PCs are innervated by glutamatergic lateral perforant path fibers (lpp; blue) from the entorhinal cortex that are NRG-positive. This connectivity enables nNOS interneurons, depending on the present level of activity in CA1, to regulate the corticohippocampal excitation of PCs via shunting currents in slm PC dendrites. nNOS cells presumably also innervate other interneurons (IN; grey); whether IN express ErbB4 is not known. Therefore, NRG-ErbB4 signaling is positioned to modulate many major microcircuits within CA1, with the notable exception of the PC-SOM feedback pathway. (B) Comparison of CA1 microcircuits in wildtype and ErbB4−/− mice. nNOS and PV cells provide feedforward inhibition to pyramidal cells from EC and CA3 driven by the excitatory lpp and sc pathways, respectively, that also directly innervate PCs (wildtype, left side). The severe reduction of nNOS and PV cells in ErbB4−/− mice (right side) increases the excitation-to-inhibition ratio in PCs, leading to increased firing of PCs and simultaneously to a decrease in oscillatory power due to decreased temporal coordination of individual neuron activity, as indicated by the traces below PCs. In addition, the overall reduction of inhibition increases the likelihood to generate epileptiform activity. Abbreviations: see ; acetylcholine (ACh), entorhinal cortex (EC), lateral perforant path (lpp), Schaffer collateral (sc).

Automatic matches of the figure's words to Homo sapiens gene names (unchecked): KLHL27, CCK, SON, CA3, PC
